Relations of Homo sapiens MSI1 in Comparative Toxicogenomics Database, through Pathway Commons
This database curates links between chemicals and genes. Its gene-to-gene pairs are inferred by rule, often only because both genes are linked to the same chemical, so the cited papers may not show a direct effect.

MSI1 changes the state of EIF2AK2 [PMID 29486283]; EIF2S1 [PMID 29486283]; PTK2 [PMID 29486283].
MSI1 controls expression of KLF4 [PMID 29486283]; MYC [PMID 29486283]; POU5F1 [PMID 29486283]; SOX2 [PMID 29486283].
MSI1 has its expression controlled by FGF2 [PMID 37664457]; IGF1 [PMID 27271280]; TP53 [PMID 19363521].
MSI1 has its state changed by ABCB1 [PMID 15861398, 25728017, 28903495, 29486283]; ABCC1 [PMID 12018890, 23052202, 29486283]; ABCG2 [PMID 19232821, 29486283]; AKR1B1 [PMID 29486283, 37257577]; ALAD [PMID 16341691, 19515364, 20510440, 28903495, 30025905, 30081045]; ALDH2 [PMID 28212632, 28903495]; AQP9 [PMID 15336539, 16968895, 19100828, 23563754, 25953102, 29486283]; BACH1 [PMID 28903495, 36096218]; CSF3 [PMID 22940758, 29486283]; GCLM [PMID 25728017, 28903495]; GSTT1 [PMID 25728017, 28903495]; HECTD4 [PMID 28212632, 28903495]; MT2A [PMID 22005883, 28903495]; MYL2 [PMID 28212632, 28903495]; SLC11A2 [PMID 25483413, 28903495]; SLC22A4 [PMID 29486283, 37453608]; SLC22A5 [PMID 29486283, 37453608]; SLC29A4 [PMID 29486283, 37453608]; SLC2A1 [PMID 17064664, 29486283]; SLC4A7 [PMID 17687451, 28903495]; SLC9A1 [PMID 29486283]; STIM1 [PMID 24953315, 28903495]; TRPC1 [PMID 24953315, 28903495]; VDR [PMID 19515364, 20692022, 23433214, 28903495].
MSI1 is affected by 17beta-estradiol [PMID 27271280]; 5-aza-2'-deoxycytidine [PMID 19363521]; Arsenic Trioxide [PMID 29486283]; FR900359 [PMID 37730182]; N(alpha)-methyl-L-tryptophan [PMID 31054353]; Resveratrol [PMID 23651583]; all-trans-retinoic acid [PMID 15498508]; benzo[a]pyrene [PMID 27901495]; bisphenol A [PMID 22687993, 25181051, 27271280, 31601247, 35278557]; cadmium atom [PMID 24376830]; calcitriol [PMID 26485663]; cisplatin [PMID 27392435]; doxorubicin [PMID 29486283]; eckol [PMID 21514314]; fulvestrant [PMID 31601247]; lead(0) [PMID 24519525, 28903495]; lithium chloride [PMID 20069066]; poly(I:C) [PMID 29486283]; ribonucleotide; tamibarotene [PMID 15498508]; valproic acid [PMID 29154799].
MSI1 is in a complex with EIF2AK2; EIF2S1.